Relations of Homo sapiens MORC2 in Comparative Toxicogenomics Database, through Pathway Commons
Pathway Commons computed the links between genes from records about chemicals. Many just mean that two genes share a chemical or a treatment in the cited papers.

MORC2 has its expression controlled by INS [PMID 28628672].
MORC2 is affected by (+)-catechin [PMID 24763279]; 2-methylcholine [PMID 21179406]; 3-isobutyl-1-methyl-7H-xanthine [PMID 28628672]; Lactic Acid [PMID 30851411]; aflatoxin B1 [PMID 27153756]; all-trans-retinoic acid [PMID 15498508]; aristolochic acid A [PMID 33212167]; atrazine [PMID 22378314]; bisphenol F [PMID 28628672]; bortezomib [PMID 20977926]; caffeine [PMID 35688186]; coumarin [PMID 35688186]; dexamethasone [PMID 28628672]; dicrotophos [PMID 28302478]; doxorubicin [PMID 29803840]; endosulfan [PMID 26615145]; formaldehyde [PMID 27664576]; indometacin [PMID 28628672]; paracetamol [PMID 21420995, 33387578]; phenobarbital [PMID 19159669]; tamibarotene [PMID 15498508].